Histidine, purine, and pyrimidine superpathway
Saccharomyces cerevisiae pathway, WikiPathways WP416
Classified as: nucleotide metabolic pathway; classic metabolic pathway

Combined pathway describing the histidine, purine, and pyrimidine pathways.

How the pathway is wired:
- L-glutamine + (H+, HCO3, H₂O, 2 ATP) -> carbamoyl-phosphate + (L-glutamate, phosphate, 2 ADP) (catalysed by URA2)
- carbamoyl-phosphate + L-aspartate -> carbamoyl-L-aspartate + phosphate (catalysed by URA2)
- carbamoyl-L-aspartate -> dihydroorotate + H₂O (catalysed by URA4)
- dihydroorotate + acceptor -> orotate + reduced acceptor (catalysed by URA1)
- orotate + PRPP -> orotidine-5'-phosphate + pyrophosphate (catalysed by (URA5, URA10))
- orotidine-5'-phosphate -> UMP + CO₂ (catalysed by URA3)
- UMP + ATP -> UDP + ADP (catalysed by URA6)
- UDP + ATP -> UTP + ADP
- UTP + (H₂O, ATP, L-glutamine) -> CTP + (L-glutamate, ADP, phosphate) (catalysed by (URA7, URA8))
- CTP + ADP -> CDP + ATP (catalysed by YNK1)
- D-ribose-5-phosphate + ATP -> PRPP + AMP (catalysed by (PRS4, PRS3, PRS1, PRS2, PRS5))
- PRPP + (H₂O, L-glutamine) -> 5-phosphoribosylamine + (L-glutamate, pyrophosphate) (catalysed by ADE4)
- PRPP + ATP -> phosphoribosyl-ATP + phosphate (catalysed by HIS1)
- 5-phosphoribosylamine + (L-glycine, ATP) -> 5-phospho-ribosyl-glycineamide + (phosphate, ADP) (catalysed by ADE5,7 (ADE57))
- 5-phospho-ribosyl-glycineamide + 10-formyl-THF -> 5'-phosphoribosyl-N-formylglycineamide + THF (catalysed by ADE8)
- 5'-phosphoribosyl-N-formylglycineamide + (H₂O, ATP, L-glutamine) -> 5-phosphoribosyl-n-formylglycineamidine + (L-glutamate, ADP, phosphate) (catalysed by ADE6)
- 5-phosphoribosyl-n-formylglycineamidine + ATP -> 5'-phosphoribosyl-5-aminoimidazole + (ADP, phosphate) (catalysed by ADE5,7 (ADE57))
- 5'-phosphoribosyl-5-aminoimidazole + (CO₂, H₂O, ATP) -> phosphoribosyl-carboxy-aminoimidazole + (phosphate, ADP) (catalysed by ADE2)
- phosphoribosyl-carboxy-aminoimidazole + (L-aspartate, ATP) -> 5'-phosphoribosyl-4-(N- + (ADP, phosphate) (catalysed by ADE1)
- 5'-phosphoribosyl-4-(N- -> AICAR + fumerate (catalysed by ADE13)
- AICAR + 10-formyl-THF -> phosphoribosyl-formamido-carboxamide + THF (catalysed by (ADE17, ADE16))
- phosphoribosyl-formamido-carboxamide -> IMP + H₂O (catalysed by (ADE16, ADE17))
- IMP + (H₂O, NAD) -> xanthosine-5-phosphate + NADH (catalysed by (IMD2, IMD4, IMD3))
- xanthosine-5-phosphate -> GMP (catalysed by GUA1)
- xanthosine-5-phosphate -> GMP
- GMP -> GDP (catalysed by GUK1 (YNK1))
- GDP -> dGDP (catalysed by (RNR1, RNR3, RNR2, RNR4))
- GDP -> GTP (catalysed by YNK1)
- dGDP -> deoxy-GTP
- GTP -> deoxy-GTP
- phosphoribosyl-ATP + H₂O -> phosphoribosyl-AMP + pyrophosphate (catalysed by HIS4)
- phosphoribosyl-AMP -> phosphoribosylformiminoAICAR-phosphate (also taking part, side not shown in the drawing: H₂O; catalysed by HIS4)
- phosphoribosylformiminoAICAR-phosphate -> phosphoribulosylformimino-AICAR-P (catalysed by HIS6)
- phosphoribulosylformimino-AICAR-P + L-glutamine => AICAR + L-glutamate + D-erythro-imidazole-glycerol-phosphate
- D-erythro-imidazole-glycerol-phosphate -> imidazole acetol-phosphate + H₂O (catalysed by HIS3)
- imidazole acetol-phosphate + L-glutamate -> L-histidinol-phosphate + 2-oxoglutarate (catalysed by HIS5)
- L-histidinol-phosphate + H₂O -> histidinol + phosphate (catalysed by HIS2)
- histidinol -> histidinal (catalysed by HIS4)
- histidinal -> L-histidine (catalysed by HIS4)
- NAD -> NADH
- L-glutamine -> pyrophosphate
- ATP -> pyrophosphate
- ATP -> ADP
- reduced thioredoxin -> oxidized thioredoxin
- reduced flavodoxin -> H₂O

Also drawn, without a connecting line: sucinocarboxamide)-5-aminoimidazole; ATP; NH3; H₂O; H+; AMP; L-glutamate; oxidized flavodoxin

Members (38): HIS4, ADE2, PRS4, RNR1, HIS6, RNR3, HIS3, ADE1, IMD2, URA5, IMD4, ADE8, GUA1, ADE4, URA10, RNR2, ADE17, YNK1, HIS5, RNR4, URA2, URA1, IMD3, ADE6, PRS3, ADE13, URA4, HIS2, ADE57, URA7, URA8, HIS1, URA6, URA3, ADE16, PRS1, PRS2, PRS5

Compounds: AMP, orotidine-5'-phosphate, UTP, 5-phosphoribosyl-n-formylglycineamidine, phosphoribosyl-ATP, phosphoribulosylformimino-AICAR-P, sucinocarboxamide)-5-aminoimidazole, 5'-phosphoribosyl-N-formylglycineamide, imidazole acetol-phosphate, fumerate, H₂O, 5-phospho-ribosyl-glycineamide, orotate, L-aspartate, oxidized flavodoxin, phosphoribosyl-formamido-carboxamide, UMP, NAD, H+, 5'-phosphoribosyl-5-aminoimidazole, histidinal, HCO3, carbamoyl-phosphate, dihydroorotate, oxidized thioredoxin, phosphoribosylformiminoAICAR-phosphate, CO₂, 2-oxoglutarate, 5-phosphoribosylamine, deoxy-GTP, NH3, UDP, 5'-phosphoribosyl-4-(N-, D-erythro-imidazole-glycerol-phosphate, phosphoribosyl-carboxy-aminoimidazole, IMP, carbamoyl-L-aspartate, phosphoribosyl-AMP, histidinol, THF, CTP, reduced thioredoxin, reduced flavodoxin, GTP, ATP, phosphate, ADP, L-glycine, 10-formyl-THF, L-glutamate, L-histidinol-phosphate, dGDP, AICAR, D-ribose-5-phosphate, pyrophosphate, xanthosine-5-phosphate, NADH, L-glutamine, 2 ATP, PRPP, 2 ADP, GMP, L-histidine, GDP, CDP

References:
- Histidine, purine, and pyrimidine superpathway YeastPathways. URL https://pathway.yeastgenome.org/YEAST/NEW-IMAGE?type=NIL&object=PRPP-PWY-1
- Alifano P et al. (1996) Histidine biosynthetic pathway and genes: structure, regulation, and evolution. Microbiol Rev. PMID 8852895
- Denis V et al. (1998) Role of the myb-like protein bas1p in Saccharomyces cerevisiae: a proteome analysis. Mol Microbiol. PMID 9822821
- Dyson HJ et al. (1990) Three-dimensional solution structure of the reduced form of Escherichia coli thioredoxin determined by nuclear magnetic resonance spectroscopy. Biochemistry. PMID 2193685
- Fukuchi T et al. (1993) Isolation, overexpression and disruption of a Saccharomyces cerevisiae YNK gene encoding nucleoside diphosphate kinase. Gene. PMID 8392963
- Gleason FK et al. (1990) Characterization of Escherichia coli thioredoxins with altered active site residues. Biochemistry. PMID 2187529
- Holmgren A (1985) Thioredoxin. Annu Rev Biochem. PMID 3896121
- Hyle JW et al. (2003) Functional distinctions between IMP dehydrogenase genes in providing mycophenolate resistance and guanine prototrophy to yeast. J Biol Chem. PMID 12746440
- Jong AY et al. (1991) Saccharomyces cerevisiae nucleoside-diphosphate kinase: purification, characterization, and substrate specificity. Arch Biochem Biophys. PMID 1659321
- Katti SK et al. (1990) Crystal structure of thioredoxin from Escherichia coli at 1.68 A resolution. J Mol Biol. PMID 2181145
- Lim AL et al. (1996) Requirement for the carboxyl-terminal domain of Saccharomyces cerevisiae carbamoyl-phosphate synthetase. J Biol Chem. PMID 8626695
- Moran RG (1999) Roles of folylpoly-gamma-glutamate synthetase in therapeutics with tetrahydrofolate antimetabolites: an overview. Semin Oncol. PMID 10598551
- Nikkola M et al. (1993) Crystal structure analysis of a mutant Escherichia coli thioredoxin in which lysine 36 is replaced by glutamic acid. Biochemistry. PMID 8098620
- Rébora K et al. (2005) Revisiting purine-histidine cross-pathway regulation in Saccharomyces cerevisiae: a central role for a small molecule. Genetics. PMID 15744050
- Sun X et al. (2001) Folate-binding triggers the activation of folylpolyglutamate synthetase. J Mol Biol. PMID 11501996